Pathway figure: Diagram showing some of the upstream elements of the proposed Hippo pathway
Paper: The Role of the Hippo Pathway in Melanocytes and Melanoma. Ji Eun Kim, et al. Front Oncol. 2013;3:123. PMC3655322, F3
Possible Homo sapiens genes, matched automatically to the figure's text: CDH1, CTNNB1, MST1, AXL, LATS1, LATS2

Caption: Diagram showing some of the upstream elements of the proposed Hippo pathway. Melanocytes are strongly polarized and receive signals on the one hand from the epidermis through adherens junctions with keratinocytes, and on the other hand from the basement membrane through integrins. They also receive signals through receptor tyrosine kinases such as Axl and through G-protein coupled receptors (GPCRs). All are likely to signal through kinases to Lats1/2; arrows indicate signaling events.
